# Ctsd
Organism: Mus musculus
Protein name: Cathepsin D

Receptors in cell-cell communication lists:
1. Lrp1 (Prolow-density lipoprotein receptor-related protein 1): listed by CellTalkDB; PMID 25786328